Proposed model depicting the role of IFI35 in negative regulation of RIG-I signaling
Interferon-Inducible Protein IFI35 Negatively Regulates RIG-I Antiviral Signaling and Supports Vesicular Stomatitis Virus Replication. Anshuman Das, et al. J Virol. 2014 Mar;88(6):3103-3113. PMC3957919, F7

Proposed model depicting the role of IFI35 in negative regulation of RIG-I signaling. For the sake of simplicity, we show only the ubiquitin-mediated degradation pathway. Viruses such as VSV and SeV are recognized by RIG-I, which signals through downstream factors (IRF-3/IRF-7) leading to production of type I IFNs (IFN-α/β). IFN-α/β in turn induce the synthesis of ISGs, including IFI35, which interacts with RIG-I and inhibits its activation by promoting K48-linked ubiquitination and proteasomal degradation. The identity of the associated E3 ubiquitin ligase is unknown at this time. The negative-feedback loop mediated by IFI35 leads to downregulation of the host antiviral response.

Possible Homo sapiens genes, matched automatically to the figure's text: MAVS, IRF7, IRF3, IFI35
